# SYVN1 protein (gene SYVN1, UniProt A6QQN0, BMDBP02490)

Organism: Bos taurus
Type: enzyme
General function: Cell cycle control, cell division, chromosome partitioning

## Associated metabolites
Zinc